Organism: Mus musculus

Receptors in cell-cell communication lists:
Kcnj6 (G protein-activated inward rectifier potassium channel 2): listed by CellTalkDB; PMID 27074662

Ligand: Gng4
Protein name: Guanine nucleotide-binding protein G(I)/G(S)/G(O) subunit gamma-4